RHEA:55552: N(6),N(6)-dimethyl-L-lysyl-[citrate synthase] + S-adenosyl-L-methionine = N(6),N(6),N(6)-trimethyl-L-lysyl-[citrate synthase] + S-adenosyl-L-homocysteine + H(+)

Left side:
- N(6),N(6)-dimethyl-L-lysyl-[citrate synthase]: GENERIC:14214; reactive part N(6),N(6)-dimethyl-L-lysine residue (CHEBI:61976)
- S-adenosyl-L-methionine [S-adenosyl-L-methionine zwitterion]: CHEBI:59789; formula C15H23N6O5S, charge 1; SMILES C[S+](CC[C@H]([NH3+])C(=O)[O-])C[C@H]1O[C@@H](n2cnc3c(N)ncnc32)[C@H](O)[C@@H]1O
Right side:
- N(6),N(6),N(6)-trimethyl-L-lysyl-[citrate synthase]: GENERIC:14215; reactive part N(6),N(6),N(6)-trimethyl-L-lysine residue (CHEBI:61961)
- S-adenosyl-L-homocysteine [S-adenosyl-L-homocysteine zwitterion]: CHEBI:57856; formula C14H20N6O5S, charge 0; SMILES Nc1ncnc2c1ncn2[C@@H]1O[C@H](CSCC[C@H]([NH3+])C(=O)[O-])[C@@H](O)[C@H]1O
- H(+) [hydron]: CHEBI:15378; formula H, charge 1; SMILES [H+]
Reaction SMILES (left to right): *N[C@@H](CCCC[NH+](C)C)C(*)=O.C[S+](CC[C@H]([NH3+])C(=O)[O-])C[C@H]1O[C@@H](N2C=NC3=C2N=CN=C3N)[C@H](O)[C@@H]1O>>*N[C@@H](CCCC[N+](C)(C)C)C(*)=O.NC1=NC=NC2=C1N=CN2[C@@H]1O[C@H](CSCC[C@H]([NH3+])C(=O)[O-])[C@@H](O)[C@H]1O.[H+]
Status: approved, chemically balanced.
Specific form of: N(6),N(6)-dimethyl-L-lysyl-[protein] + S-adenosyl-L-methionine = N(6),N(6),N(6)-trimethyl-L-lysyl-[protein] + S-adenosyl-L-homocysteine + H(+) (RHEA:54200)

Enzymes curated in Swiss-Prot (3 proteins, 3 organisms):
- Homo sapiens (Human): CSKMT, Citrate synthase-lysine N-methyltransferase CSKMT, mitochondrial (A8MUP2; experimental; PMID:28887308)
- Danio rerio (Zebrafish) (Brachydanio rerio): cskmt, Citrate synthase-lysine N-methyltransferase CSKMT, mitochondrial (Q501S4; by similarity)
- Pongo abelii (Sumatran orangutan) (Pongo pygmaeus abelii): CSKMT, Citrate synthase-lysine N-methyltransferase CSKMT, mitochondrial (Q5RCI5; by similarity)

Literature: PMID:28391595, PMID:28887308
